A lipid-related gene of Danio rerio (LIPID MAPS Proteome Database).

Similarity: Belongs to the OSBP family.
Similarity: Contains 1 PH domain.
GO process: lipid transport (IEA)
Domains: Oxysterol-binding protein; Oxysterol-binding protein, conserved site; Pleckstrin homology domain; Pleckstrin homology-like domain

Together, these records describe osbpl9, oxysterol binding protein-like 9 (Danio rerio).